Curated chemical-gene interactions, Comparative Toxicogenomics Database
Organism: organism not stated

Effects on cell and tissue processes:
- the compound inhibits the reaction [[Colforsin results in increased cAMP biosynthetic process] which results in increased abundance of Cyclic AMP] (PMID 20217639)
- phenethylamine inhibits the reaction [the compound inhibits the reaction [[Colforsin results in increased cAMP biosynthetic process] which results in increased abundance of Cyclic AMP]] (PMID 20217639)
- Phenylpropanolamine inhibits the reaction [the compound inhibits the reaction [[Colforsin results in increased cAMP biosynthetic process] which results in increased abundance of Cyclic AMP]] (PMID 20217639)
- Synephrine inhibits the reaction [the compound inhibits the reaction [[Colforsin results in increased cAMP biosynthetic process] which results in increased abundance of Cyclic AMP]] (PMID 20217639)

Compound: Medetomidine (MeSH D020926)
